# sigma32 sigmulon

Organism: Escherichia coli K-12 MG1655
Source: RegulonDB 14.5

Promoters:
- ybfEp (first gene ybfE, ribbon-helix-helix domain-containing protein YbfE); -35 box CTGATG; -10 box ATCCAT; weak evidence; PMID 14529615, 18158297
- mhpTp (first gene mhpT, 3-hydroxyphenylpropionate/3-hydroxycinnamate:H+ symporter); -35 box TTGTCC; -10 box CGCCCG; weak evidence; PMID 14529615, 18158297
- pgpCp (first gene pgpC, phosphatidylglycerophosphatase C); -35 box ATGAAT; -10 box AGCCAT; weak evidence; PMID 14529615, 19838305
- fxsAp (first gene fxsA, protein FxsA); -35 box TTGAAA; -10 box CCACAA; strong evidence; PMID 10497016, 14529615, 16818608, 16892065
- pphAp (first gene sdsR, small regulatory RNA SdsR); -35 box GCGAAA; -10 box CACCGT; strong evidence; PMID 14529615, 9130712
- yaaWp3; -35 box GTTTATT; -10 box CGCCAG; weak evidence; PMID 14529615
- caiEp5; -35 box GTTGAAA; -10 box CTGCAT; weak evidence; PMID 14529615
- kefFp2; -35 box GTTGATT; -10 box CCCCGG; weak evidence; PMID 14529615
- fruRp8 (first gene cra, DNA-binding transcriptional regulator Cra); -35 box CTGGAAT; -10 box CCGCAG; weak evidence; PMID 14529615
- yadDp4; -35 box CTGGATA; -10 box CCACAC; weak evidence; PMID 14529615
- yadDp5; -35 box CTGGATA; -10 box AGCCAC; weak evidence; PMID 14529615
- yafCp6; -35 box TTTGAAA; -10 box ACCCTT; weak evidence; PMID 14529615
- ivyp5; -35 box TTTGCAA; -10 box CGCCAG; weak evidence; PMID 14529615
- proBp11; -35 box CTTGCTG; -10 box CGCCAT; weak evidence; PMID 14529615
- mmuPp6; -35 box TTTGTAT; -10 box CCCCAC; weak evidence; PMID 14529615
- yagGp8; -35 box ATTGAAT; -10 box CTCCAT; weak evidence; PMID 14529615
- yagNp4; -35 box GTTGATT; -10 box CAACAT; weak evidence; PMID 14529615
- ykgJp3; -35 box CTGGAAA; -10 box CACTAT; weak evidence; PMID 14529615
- ykgEp10; -35 box GTTGCTA; -10 box CGCCAT; weak evidence; PMID 14529615
- betAp5; -35 box GTTGAGA; -10 box CCATAT; weak evidence; PMID 14529615
- yahNp5; -35 box GTTGTTA; -10 box CCACAT; weak evidence; PMID 14529615
- yahNp6; -35 box GTTGTTA; -10 box ACCCAC; weak evidence; PMID 14529615
- yaiOp5; -35 box GTTGTTA; -10 box CGCCTT; weak evidence; PMID 14529615
- yaiSp9; -35 box CTTGCTT; -10 box CAACAT; weak evidence; PMID 14529615
- insFp5; -35 box CTGGCTA; -10 box CGACAT; weak evidence; PMID 14529615
- yajDp6; -35 box GTGGAAA; -10 box AGCCGT; weak evidence; PMID 14529615
- yajLp2; -35 box GTTGCAG; -10 box CGCCAC; weak evidence; PMID 14529615
- ampGp4; -35 box GTTGAAG; -10 box CTCCAA; weak evidence; PMID 14529615
- fsrp8; -35 box GTTGAGA; -10 box ACGCAT; weak evidence; PMID 14529615
- fsrp9; -35 box GTTGAAA; -10 box CGACAT; weak evidence; PMID 14529615
- ybcJp5; -35 box CTGGAAA; -10 box CGACGT; weak evidence; PMID 14529615
- ybcNp6; -35 box TTTGATT; -10 box CGGCAT; weak evidence; PMID 14529615
- quuDp3; -35 box GTTTAAT; -10 box CGCCAC; weak evidence; PMID 14529615
- ybdJp3; -35 box CTGGAAA; -10 box CCGCAC; weak evidence; PMID 14529615
- entDp1; -35 box GTGGTAT; -10 box ACCCAC; weak evidence; PMID 14529615
- ybeFp6; -35 box CTTGCAG; -10 box CGCCTT; weak evidence; PMID 14529615
- rlpAp5; -35 box ATTGTAA; -10 box ACCCAC; weak evidence; PMID 14529615
- ybeQp10; -35 box GTTTATT; -10 box CGACAT; weak evidence; PMID 14529615
- ybeUp5; -35 box TTTGAAA; -10 box ACTCAT; weak evidence; PMID 14529615
- hscCp7; -35 box GTGGAAA; -10 box ACCCAG; weak evidence; PMID 14529615
- rhsCp3; -35 box TTTGAAT; -10 box CGCCAG; weak evidence; PMID 14529615
- ybgEp4; -35 box CTGGAAA; -10 box CACCAA; weak evidence; PMID 14529615
- ybgCp6; -35 box CTTTAAA; -10 box CTCCAG; weak evidence; PMID 14529615
- tolBp3; -35 box CTTGCGA; -10 box CACCAA; weak evidence; PMID 14529615
- ybgSp8; -35 box CTGGAAT; -10 box CGCCAG; weak evidence; PMID 14529615
- pglp2; -35 box GTTTTAA; -10 box CGCCAA; weak evidence; PMID 14529615
- ybiAp6; -35 box CTGGAAA; -10 box CACCAA; weak evidence; PMID 14529615
- ybiPp5; -35 box CTTGCAG; -10 box CGCCAG; weak evidence; PMID 14529615
- fsaAp6; -35 box ATTGAAA; -10 box CTCTAT; weak evidence; PMID 14529615
- ybjEp5; -35 box CTGTAAA; -10 box CCACAT; weak evidence; PMID 14529615
- ycaKp4; -35 box GTGGCAA; -10 box CCGCAT; weak evidence; PMID 14529615
- ycaIp6; -35 box CTGGTAA; -10 box CGCCAA; weak evidence; PMID 14529615
- yccSp3; -35 box CTTTAAA; -10 box CACTAT; weak evidence; PMID 14529615
- cspHp8; -35 box CTGGCTT; -10 box CCCCGT; weak evidence; PMID 14529615
- cspHp12; -35 box CTTTCAA; -10 box ACGCAT; weak evidence; PMID 14529615
- insFp5; -35 box CTGGCTA; -10 box CGACAT; weak evidence; PMID 14529615
- ycdUp11; -35 box CTTGAAA; -10 box CCCTAT; weak evidence; PMID 14529615
- yceFp8; -35 box GTTTAAA; -10 box CGCTAT; weak evidence; PMID 14529615
- pabCp8; -35 box GTTGCGA; -10 box CCGCAC; weak evidence; PMID 14529615
- ycfZp5; -35 box CCTGAAA; -10 box ACCCGT; weak evidence; PMID 14529615
- ycfZp6; -35 box TTTTAAA; -10 box CGGCAT; weak evidence; PMID 14529615
- cohEp10; -35 box ATTGAAA; -10 box AGCCAG; weak evidence; PMID 14529615
- croEp4; -35 box GTGGCAA; -10 box CGCCAA; weak evidence; PMID 14529615
- yciAp8; -35 box CTTTAAA; -10 box CGCCCT; weak evidence; PMID 14529615
- yciEp7; -35 box CTGGAAG; -10 box CGACAT; weak evidence; PMID 14529615
- trpAp7; -35 box CTGGAAT; -10 box GCCCAT; weak evidence; PMID 14529615
- yciNp8; -35 box GTGGTAT; -10 box AGCCAT; weak evidence; PMID 14529615
- ymjAp5; -35 box GTTGTAT; -10 box CGCCGG; weak evidence; PMID 14529615
- mpaAp4; -35 box GTTGAAG; -10 box CCGCAA; weak evidence; PMID 14529615
- ycjYp6 (first gene ycjY, putative hydrolase YcjY); weak evidence; PMID 14529615
- ycjZp7; -35 box CTTTATT; -10 box CCTCAT; weak evidence; PMID 14529615
- mppAp4; -35 box CTTTAAG; -10 box ACGCAT; weak evidence; PMID 14529615
- ydaSp3; -35 box CTTTAAA; -10 box CGCCTT; weak evidence; PMID 14529615
- insHp3; -35 box GATGAAA; -10 box CGCCAC; weak evidence; PMID 14529615
- ynbAp3; -35 box CTTGATG; -10 box CCACAA; weak evidence; PMID 14529615
- azoRp8; -35 box TTTTAAA; -10 box CCACAT; weak evidence; PMID 14529615
- opgDp8; -35 box CTTTAAA; -10 box CGCCTT; weak evidence; PMID 14529615
- ydcXp9; -35 box CTTGATG; -10 box ACGCAT; weak evidence; PMID 14529615
- mcbRp3; -35 box GTTTCAA; -10 box CGCCAT; weak evidence; PMID 14529615
- yddEp5; -35 box CTTGCAG; -10 box CTCCAG; weak evidence; PMID 14529615
- maeAp4; -35 box CTTTATA; -10 box CGCCCT; weak evidence; PMID 14529615
- dosPp3; -35 box CTGGAAA; -10 box CGCCAG; weak evidence; PMID 14529615
- yneJp6; -35 box CTTTAAA; -10 box AGCCAC; weak evidence; PMID 14529615
- yneKp6; -35 box CTGGAAA; -10 box CACCAG; weak evidence; PMID 14529615
- dcpp3; -35 box CTGGATT; -10 box CTCCGT; weak evidence; PMID 14529615
- tfaQp6; -35 box GTTGCGA; -10 box CACCAT; weak evidence; PMID 14529615
- ydfAp6; -35 box CTTGTTT; -10 box CCGCAC; weak evidence; PMID 14529615
- ynfAp4; -35 box GTTTATA; -10 box CGCCCT; weak evidence; PMID 14529615
- ynfCp9; -35 box GTTGAGA; -10 box CTCCTT; weak evidence; PMID 14529615
- ydgDp4; -35 box CTTTTAA; -10 box ACCCAC; weak evidence; PMID 14529615
- ydgDp7; -35 box CTTTTAA; -10 box CACCAG; weak evidence; PMID 14529615
- pntBp6; -35 box GTGGAAT; -10 box CTGCAT; weak evidence; PMID 14529615
- ydgHp5; -35 box GTTTAAA; -10 box CCACGT; weak evidence; PMID 14529615
- ynhGp4; -35 box TTTGAAA; -10 box ACCCAA; weak evidence; PMID 14529615
- ynhGp7; -35 box TTTGAAA; -10 box CAACAT; weak evidence; PMID 14529615
- ydiHp2; -35 box GTTGCAT; -10 box CACCAG; weak evidence; PMID 14529615
- ydjOp4; -35 box CCTGAAA; -10 box CTACAT; weak evidence; PMID 14529615
- ydjXp5; -35 box ATGGAAA; -10 box CCCCGT; weak evidence; PMID 14529615
- msrBp5; -35 box CTTGAGA; -10 box CCCCGA; weak evidence; PMID 14529615
- yeaQp3; -35 box GTTGATG; -10 box CGCCAT; weak evidence; PMID 14529615
- yoaBp2; -35 box GTTGAAG; -10 box CCTCAC; weak evidence; PMID 14529615
- purTp5; -35 box CTGGTAA; -10 box CGCCCT; weak evidence; PMID 14529615
- ruvBp1; -35 box CTTTAAT; -10 box CGCCGC; weak evidence; PMID 14529615
- ruvBp4; -35 box TTTGCAT; -10 box CGCCAG; weak evidence; PMID 14529615
- cheWp5; -35 box CTTGAAA; -10 box CCCCGG; weak evidence; PMID 14529615
- araHp7; -35 box CTTGCGA; -10 box AGCCAG; weak evidence; PMID 14529615
- yecCp3; -35 box TTTGAGA; -10 box CGCCAG; weak evidence; PMID 14529615
- yedEp8; -35 box GTGGCAT; -10 box CGCCAG; weak evidence; PMID 14529615
- yodCp7; -35 box CTGGCTA; -10 box CGCCAT; weak evidence; PMID 14529615
- yedYp4; -35 box CTTGAAA; -10 box CCCCGT; weak evidence; PMID 14529615
- yodBp13; -35 box TTTTAAA; -10 box CCACAT; weak evidence; PMID 14529615
- yodBp15; -35 box CTGTATA; -10 box CCGCAT; weak evidence; PMID 14529615
- yeeJp8; -35 box GTTGAGG; -10 box CGCCAT; weak evidence; PMID 14529615
- cldp7; -35 box CTTGTTA; -10 box CGCCCT; weak evidence; PMID 14529615
- rfcp7; -35 box GTGGAAA; -10 box CCCTAC; weak evidence; PMID 14529615
- rfbXp5; -35 box GTGGAAT; -10 box ACGCAT; weak evidence; PMID 14529615
- yegSp5; -35 box TTTGAAA; -10 box AGCCGT; weak evidence; PMID 14529615
- mlrAp9; -35 box CTGGCAA; -10 box CCCTAT; weak evidence; PMID 14529615
- sanAp3; -35 box GTTGATT; -10 box CCGCAA; weak evidence; PMID 14529615
- mglCp5; -35 box GTTGTTA; -10 box CCGTAT; weak evidence; PMID 14529615
- yeiEp5; -35 box GTTGTTT; -10 box CGTCAT; weak evidence; PMID 14529615
- yeiQp5; -35 box GTTGATT; -10 box CTTCAT; weak evidence; PMID 14529615
- rsuAp3; -35 box CTTGAGG; -10 box CGCTAT; weak evidence; PMID 14529615
- yfaEp2; -35 box GTTGAAT; -10 box CCGTAT; weak evidence; PMID 14529615
- yfbLp3; -35 box CTTTTAA; -10 box CACCAG; weak evidence; PMID 14529615
- alaAp9 (first gene alaA, glutamate—pyruvate aminotransferase AlaA); -35 box ATTGCAT; -10 box CCTCAT; weak evidence; PMID 14529615
- yfbRp3 (first gene yfbR, dCMP phosphohydrolase); -35 box ATTGCAT; -10 box CGCCAC; weak evidence; PMID 14529615
- dedDp2; -35 box GTTGATG; -10 box CGCCAC; weak evidence; PMID 14529615
- dedAp2; -35 box CTGGATA; -10 box CGGCAA; weak evidence; PMID 14529615
- smrBp4; -35 box GTTTAAA; -10 box CGCTAC; weak evidence; PMID 14529615
- yfdFp4; -35 box CTTTCAA; -10 box CCACAG; weak evidence; PMID 14529615
- yfdPp5; -35 box TTTGATT; -10 box CGCCAG; weak evidence; PMID 14529615
- yfeHp3; -35 box CTGGAAG; -10 box AACCAT; weak evidence; PMID 14529615
- yffOp8; -35 box GTGGCAA; -10 box CGTCAT; weak evidence; PMID 14529615
- pbpCp2; -35 box GTGGAAT; -10 box CCCCAA; weak evidence; PMID 14529615
- ryfAp11; -35 box CTTTAAA; -10 box CGCCAA; weak evidence; PMID 14529615
- yfhRp4; -35 box CTGGTAA; -10 box AGCCAT; weak evidence; PMID 14529615
- hcaTp6; -35 box CTTGTGA; -10 box AGACAT; weak evidence; PMID 14529615
- hcaTp7; -35 box GTGGAAG; -10 box CGGCAT; weak evidence; PMID 14529615
- yphBp3; -35 box CTGGAAG; -10 box CGCCAT; weak evidence; PMID 14529615
- yfiRp7; -35 box GTTGAAA; -10 box CTGCAT; weak evidence; PMID 14529615
- ypjDp4; -35 box GTGGAAA; -10 box CGACAC; weak evidence; PMID 14529615
- yfjIp10; -35 box GTGTAAA; -10 box CGCCAT; weak evidence; PMID 14529615
- yfjPp8; -35 box CTTTAAA; -10 box CACCAA; weak evidence; PMID 14529615
- yfjXp2; -35 box CTTTATT; -10 box AGCCAT; weak evidence; PMID 14529615
- csiRp5; -35 box CTGGTAT; -10 box ACCCGT; weak evidence; PMID 14529615
- ygbLp4; -35 box CTGGCAA; -10 box CGCCTT; weak evidence; PMID 14529615
- ygbLp5; -35 box CTGGATA; -10 box CGCCCT; weak evidence; PMID 14529615
- cysCp3; -35 box ATTGAAT; -10 box CGCCAC; weak evidence; PMID 14529615
- iapp7; -35 box TTTGAAA; -10 box CGGCAG; weak evidence; PMID 14529615
- sydp2; -35 box GTTGATT; -10 box CCGCAA; weak evidence; PMID 14529615
- ygdIp7; -35 box CTGGATA; -10 box CCGCGT; weak evidence; PMID 14529615
- ygdIp10; -35 box TTTGATA; -10 box AACCAT; weak evidence; PMID 14529615
- lplTp3; -35 box CTTGCTG; -10 box CGCTAT; weak evidence; PMID 14529615
- yqeGp8; -35 box CTGGTTT; -10 box CTCCAT; weak evidence; PMID 14529615
- ygeWp5; -35 box CTGGCAT; -10 box CCACAC; weak evidence; PMID 14529615
- ygeWp6; -35 box CTGGCAT; -10 box CCCCAC; weak evidence; PMID 14529615
- yqeCp5; -35 box CTTGTAT; -10 box CCCTGT; weak evidence; PMID 14529615
- idip10; -35 box TTTTAAA; -10 box CGGCAT; weak evidence; PMID 14529615
- yqgBp4; -35 box TTTGCAT; -10 box ACCCAT; weak evidence; PMID 14529615
- yggIp5; -35 box CTTGCAG; -10 box CTCTAT; weak evidence; PMID 14529615
- yqgEp3; -35 box GTTGAGA; -10 box CGCCCT; weak evidence; PMID 14529615
- yghDp4; -35 box CCTGAAA; -10 box CGACAT; weak evidence; PMID 14529615
- yghJp7; -35 box GTTGAAA; -10 box AGCCAG; weak evidence; PMID 14529615
- yghQp7; -35 box CTTGAGA; -10 box CGCCCT; weak evidence; PMID 14529615
- yghQp8; -35 box CTTGAGA; -10 box CCCTAC; weak evidence; PMID 14529615
- yghTp4; -35 box GTTGATT; -10 box CGGCAG; weak evidence; PMID 14529615
- yqhAp7; -35 box GTTGATA; -10 box CCCTAA; weak evidence; PMID 14529615
- yqhHp4; -35 box CTGGAGA; -10 box CCGCAT; weak evidence; PMID 14529615
- ftsPp2; -35 box CTGGTGA; -10 box CGCCAA; weak evidence; PMID 14529615
- ygiVp3; -35 box GTTGAAA; -10 box CCGCAA; weak evidence; PMID 14529615
- ygiWp5; -35 box GTGTAAA; -10 box ACCCAT; weak evidence; PMID 14529615
- ygiWp7; -35 box CTTGTTA; -10 box AGACAT; weak evidence; PMID 14529615
- glnEp5; -35 box CTGGAGA; -10 box CTGCAT; weak evidence; PMID 14529615
- ygjQp3; -35 box GTTGTGT; -10 box CCCCAG; weak evidence; PMID 14529615
- yqjFp3; -35 box CTTGCTA; -10 box CACCAC; weak evidence; PMID 14529615
- yqjFp4; -35 box CTTGCTA; -10 box CCACGT; weak evidence; PMID 14529615
- yhaKp3; -35 box CTGGCTA; -10 box CCCCTT; weak evidence; PMID 14529615
- rsmIp8; -35 box CTGGTAT; -10 box CTGCAT; weak evidence; PMID 14529615
- yhcAp11; -35 box CTTGTAA; -10 box ACGCAT; weak evidence; PMID 14529615
- yhcHp2; -35 box GTGGAAA; -10 box AGCCAG; weak evidence; PMID 14529615
- yhcOp3; -35 box CTGGAAA; -10 box ACGCAT; weak evidence; PMID 14529615
- aaeBp7; -35 box CTGGCAA; -10 box AGCCAG; weak evidence; PMID 14529615
- tldDp6; -35 box CTGGATA; -10 box CCGCAT; weak evidence; PMID 14529615
- yhdJp2; -35 box CTTGATT; -10 box CGGCAT; weak evidence; PMID 14529615
- yhdVp9; -35 box CTTTATT; -10 box ACCCAT; weak evidence; PMID 14529615
- rsmBp4; -35 box CTGGAAA; -10 box CGGCAA; weak evidence; PMID 14529615
- tusBp7; -35 box TTTTAAA; -10 box CGACAT; weak evidence; PMID 14529615
- slyXp4; -35 box CTTTAAA; -10 box CCATAT; weak evidence; PMID 14529615
- frlAp5; -35 box TTTGATA; -10 box AGCCAC; weak evidence; PMID 14529615, 32979851
- frlAp17; -35 box CTTTAAA; -10 box CTACAT; weak evidence; PMID 14529615, 32979851
- greBp7; -35 box GTTGATA; -10 box ACCCAA; weak evidence; PMID 14529615
- yhgAp6; -35 box GTGGAGT; -10 box CGGCAT; weak evidence; PMID 14529615
- glgPp1; -35 box CTTGAGA; -10 box CGCCAG; weak evidence; PMID 14529615
- gntUp2; -35 box CTGGAAG; -10 box CACCAT; weak evidence; PMID 14529615
- yhhXp4; -35 box CTTGTGT; -10 box CTCCAG; weak evidence; PMID 14529615
- yhhAp6; -35 box GTGGAAG; -10 box CACCAT; weak evidence; PMID 14529615
- dcrBp6; -35 box GTTGTGA; -10 box AGCCGT; weak evidence; PMID 14529615
- yhhJp3; -35 box CTTTTTA; -10 box AGCCAT; weak evidence; PMID 14529615
- yhjVp3; -35 box GTTGCAG; -10 box CTCCAG; weak evidence; PMID 14529615
- yiaDp4; -35 box GTTTCAA; -10 box CCCCAA; weak evidence; PMID 14529615
- pyrEp4; -35 box GTTGAAG; -10 box CGACAT; weak evidence; PMID 14529615
- ligBp4; -35 box GTTGCGT; -10 box CCGCAT; weak evidence; PMID 14529615
- yidFp5; -35 box CTGGATT; -10 box CGCCAT; weak evidence; PMID 14529615
- cbrAp6; -35 box CCTGATA; -10 box CGCCAT; weak evidence; PMID 14529615
- rarDp4; -35 box CTTTATA; -10 box CGCCAC; weak evidence; PMID 14529615
- rarDp5; -35 box GTTGCGT; -10 box CGCCGT; weak evidence; PMID 14529615
- pldBp6; -35 box GTTGATT; -10 box CGACAG; weak evidence; PMID 14529615
- yihAp9; -35 box CTTTAAA; -10 box CGCCAT; weak evidence; PMID 14529615
- yihVp6; -35 box CTTGCTG; -10 box CGCCAT; weak evidence; PMID 14529615
- gldAp4; -35 box CTGGAAT; -10 box ACTCAT; weak evidence; PMID 14529615
- pflDp2; -35 box CTGGCAA; -10 box CAACAT; weak evidence; PMID 14529615
- yijOp5; -35 box CTGGATA; -10 box CCACAT; weak evidence; PMID 14529615
- zurp7; -35 box GTTGATA; -10 box CAACAT; weak evidence; PMID 14529615
- dusAp9; -35 box GTTGTTA; -10 box CGCTAT; weak evidence; PMID 14529615
- yjcDp7; -35 box GTTGAAA; -10 box CGCCGG; weak evidence; PMID 14529615
- yjcOp4; -35 box CTTTATA; -10 box ACCCAA; weak evidence; PMID 14529615
- yjcOp5; -35 box GTTGAAA; -10 box CGGCAC; weak evidence; PMID 14529615
- alsKp1; -35 box CTGGATA; -10 box AGGCAT; weak evidence; PMID 14529615
- alsEp3; -35 box TTTGAAA; -10 box CGCCAT; weak evidence; PMID 14529615
- adiCp7 (first gene adiC, arginine:agmatine antiporter); -35 box CTTTAAA; -10 box CGCCGC; weak evidence; PMID 14529615
- yjeJp7; -35 box GTTGTTA; -10 box CACCAA; weak evidence; PMID 14529615
- yjfPp4; -35 box CTGGCAA; -10 box CGCTAT; weak evidence; PMID 14529615
- yjfZp7; -35 box TTTGATA; -10 box CACCAT; weak evidence; PMID 14529615
- yjgBp8; -35 box GTGGATT; -10 box CGCCAC; weak evidence; PMID 14529615
- yjgBp9; -35 box GTGGATT; -10 box CACCAT; weak evidence; PMID 14529615
- yjhBp2 (first gene nanX, 2,7-anhydro-N-acetylneuraminate transporter NanX); -35 box CTGGATA; -10 box CCCTAA; weak evidence; PMID 14529615
- fecEp3; -35 box CTGGCGA; -10 box CCCCAC; weak evidence; PMID 14529615
- fecEp4; -35 box CTTTATT; -10 box CCGCAT; weak evidence; PMID 14529615
- yjiLp2; -35 box CTGGCGA; -10 box CGCCAG; weak evidence; PMID 14529615
- yjiLp3; -35 box GTGGAAT; -10 box CGTCAT; weak evidence; PMID 14529615
- yjiAp6; -35 box GTTGATT; -10 box CGACAA; weak evidence; PMID 14529615
- prfCp2; -35 box GTGTAAA; -10 box CCCCGT; weak evidence; PMID 14529615
- lplAp2; -35 box CTGGCAA; -10 box CCGCAC; weak evidence; PMID 14529615
- sltp7 (first gene slt, soluble lytic murein transglycosylase); -35 box CTGGTTA; -10 box CGGCAT; weak evidence; PMID 14529615
- rrsAp (first gene rrsA, 16S ribosomal RNA); -35 box CGGAAT; -10 box CGCCAC; weak evidence; PMID 14529615, 8423142, 16006239, 16238633
- groSp2 (first gene groS, cochaperonin GroES); -35 box TTGAAG; -10 box CCCCAT; weak evidence; PMID 13129951, 14529615, 16818608, 16892065, 19114495, 3887408, 6155374
- mlcp (first gene mlc, DNA-binding transcriptional repressor Mlc); -35 box TTGAAG; -10 box CTACAG; strong evidence; PMID 11340070, 14529615, 16818608, 9484893
- rrsGp (first gene rrsG, 16S ribosomal RNA); -35 box CGGAAT; -10 box CGCCAC; weak evidence; PMID 14529615, 8423142, 16006239
- xerDp2 (first gene xerD, site-specific recombinase); -35 box TGGAAC; -10 box ACCCAT; weak evidence; PMID 14529615, 16818608
- rrsCp (first gene rrsC, 16S ribosomal RNA); -35 box CGGAAT; -10 box CGCCAC; weak evidence; PMID 14529615, 8423142, 16006239
- glnSp (first gene glnS, glutamine—tRNA ligase); -35 box TTTTTT; -10 box CCCCAT; weak evidence; PMID 14529615, 16818608
- clpBp2 (first gene clpB, protein disaggregase|ClpB80); -35 box TTGAAT; -10 box CCTCAT; strong evidence; PMID 14529615, 16818608, 16892065, 1906060, 2066329
- rrsDp (first gene rrsD, 16S ribosomal RNA); -35 box GTGCAA; -10 box CCCTAT; strong evidence; PMID 14529615, 7500958, 7688719, 8423142
- yceJp2 (first gene yceJ, putative cytochrome b561 YceJ); -35 box TTGCAA; -10 box CGCCAT; weak evidence; PMID 14529615, 16818608
- ptsHp (first gene ptsH, phosphocarrier protein HPr); -35 box TCCTGGCATTGAT; -10 box TGGTATTTA; strong evidence; PMID 10411743, 8106445, 9856350, 7852310
- rapAp2 (first gene rapA, RNA polymerase-binding ATPase and RNAP recycling factor); -35 box TTGCAA; -10 box CACCAT; strong evidence; PMID 14529615, 16818608, 16892065
- rsmDp2; -35 box TGGCAC; -10 box CGCTA; weak evidence; PMID 14529615
- canp2 (first gene can, carbonic anhydrase 2); strong evidence; PMID 16818608, 19838305
- lapAp (first gene lapA, lipopolysaccharide assembly protein A); -35 box GTTGATT; -10 box GCCCTT; strong evidence; PMID 14529615, 16818608, 16892065, 24722986
- rrsHp (first gene rrsH, 16S ribosomal RNA); -10 box TATAAT; strong evidence; PMID 21398637, 8423142, 16006239
- ybeDp2 (first gene ybeD, DUF493 domain-containing protein YbeD); -35 box TTGAAA; -10 box CCCCAT; weak evidence; PMID 14529615, 16818608, 16892065
- rrsBp (first gene rrsB, 16S ribosomal RNA); -35 box CGGAAT; -10 box CGCCAC; strong evidence; PMID 10715005, 14529615, 15568992, 15686546, 2209559, 30321408, 7500958, 8071240, 8423142, 16238633, 16675089, 16006239, 15780938
- rrsEp3 (first gene rrsE, 16S ribosomal RNA); -35 box TTGCGG; -10 box CCCTAT; weak evidence; PMID 14529615, 8423142, 16006239
- lonp2 (first gene lon, Lon protease); -35 box TTGAAT; -10 box CCCCAT; weak evidence; PMID 14529615, 16818608, 16892065, 3042779
- mngAp (first gene mngA, 2-O-α-mannosyl-D-glycerate specific PTS enzyme II); -35 box TTCAGT; -10 box CGCCAG; weak evidence; PMID 14529615, 14645248, 18158297
- exuRp; -35 box TTGAGG; -10 box ACACAT; weak evidence; PMID 14529615, 18158297
- mutMp (first gene mutM, DNA-formamidopyrimidine glycosylase); -35 box TTTTTT; -10 box CCCCAT; strong evidence; PMID 10400579, 14529615, 15757896, 16818608
- macBp1; -35 box GTTTTG; -10 box CCCCAA; weak evidence; PMID 14529615, 15757896
- macBp2; -35 box ATGAAG; -10 box GGCCAA; weak evidence; PMID 14529615, 15757896
- bssSp1 (first gene bssS, regulator of biofilm formation); -35 box CAGAAA; -10 box CCCCTT; weak evidence; PMID 14529615, 15757896, 16892065
- bssSp2 (first gene bssS, regulator of biofilm formation); -35 box TTTAAA; -10 box ACCCTT; strong evidence; PMID 14529615, 15757896, 16818608, 16892065
- ldhAp (first gene ldhA, D-lactate dehydrogenase); -35 box TTGATG; -10 box CGCCAT; weak evidence; PMID 11535784, 14529615, 15757896, 16892065
- mutMp2; -35 box ATTCGA; -10 box CGCCAG; weak evidence; PMID 14529615, 15757896
- ybbNp1 (first gene cnoX, chaperedoxin); -35 box TCGAAA; -10 box CGCCCG; weak evidence; PMID 14529615, 15757896, 16892065
- ybbNp2; -35 box GTCAGC; -10 box TCCCAT; weak evidence; PMID 14529615, 15757896
- ileSp3 (first gene ileS, isoleucine—tRNA ligase); -35 box TTGCAA; -10 box CGCCAT; strong evidence; PMID 14529615, 16818608
- ribEp (first gene ribE, 6,7-dimethyl-8-ribityllumazine synthase); -35 box TTGAGA; -10 box CCCCAA; strong evidence; PMID 14529615, 16818608
- ydhQp (first gene ydhQ, putative adhesin-related protein YdhQ); -35 box TTTAAA; -10 box CACCAT; strong evidence; PMID 14529615, 16818608, 16892065
- narPp (first gene narP, DNA-binding transcriptional dual regulator NarP); -35 box TTGTAG; -10 box GTCCAT; strong evidence; PMID 14529615, 16818608, 16892065
- pncCp (first gene pncC, NMN aminohydrolase); -35 box TCGTAA; -10 box CACCAT; strong evidence; PMID 14529615, 16818608
- phoPp3 (first gene phoP, DNA-binding transcriptional dual regulator PhoP); -35 box TTTATT; -10 box CCCCAT; strong evidence; PMID 14529615, 16818608, 16892065
- ygbFp (first gene cas2, CRISPR-associated endoribonuclease Cas2); -35 box TGGAGA; -10 box CCCCAC; strong evidence; PMID 14529615, 16818608
- yhdNp (first gene yhdN, DUF1992 domain-containing protein YhdN); -35 box TTTATA; -10 box CCCCAC; strong evidence; PMID 14529615, 16818608, 16892065
- prlCp (first gene prlC, oligopeptidase A); -35 box TTGAAA; -10 box CCCCAT; weak evidence; PMID 14529615, 16818608, 16892065
- ybeZp (first gene ybeZ, PhoH-like protein); -35 box TTGTTT; -10 box CCCCAT; strong evidence; PMID 14529615, 16818608, 16892065
- ycjXp (first gene ycjX, DUF463 domain-containing protein YcjX); -35 box TTGATA; -10 box CCCCAC; strong evidence; PMID 14529615, 16818608, 16892065
- holCp (first gene holC, DNA polymerase III subunit χ); -35 box TTTAAA; -10 box CCCCAT; strong evidence; PMID 14529615, 16818608, 16892065
- creAp2 (first gene creA, PF05981 family protein CreA); -35 box TTGGAA; -10 box CGCTAC; strong evidence; PMID 14529615, 16818608
- nfuAp2 (first gene nfuA, iron-sulfur cluster carrier protein NfuA); -35 box TTGAAT; -10 box CGCCAT; strong evidence; PMID 14529615, 16818608
- hslRp (first gene hslR, heat shock protein Hsp15); -35 box TTGATT; -10 box ACCCAC; strong evidence; PMID 14529615, 16818608
- rnlAp1 (first gene rnlA, CP4-57 prophage; RNase LS, toxin of the RnlAB toxin-antitoxin system); -35 box GGGTAT; -10 box CCCCAT; weak evidence; PMID 14529615, 16818608
- yafDp (first gene yafD, endonuclease/exonuclease/phosphatase domain-containing protein YafD); -35 box TTGAAA; -10 box CCCTAT; strong evidence; PMID 14529615, 16818608, 16892065
- clpPp3 (first gene clpP, ATP-dependent Clp protease proteolytic subunit); -35 box TTGAAA; -10 box ACCCAT; strong evidence; PMID 11073905, 14529615, 16818608, 16892065
- rdgBp (first gene rdgB, dITP/XTP pyrophosphatase); -35 box TTGAAA; -10 box CGCCAC; strong evidence; PMID 14529615, 16818608
- yjiTp; weak evidence; PMID 16892065
- raiAp (first gene raiA, ribosome-associated inhibitor A); weak evidence; PMID 16892065
- yafUp; weak evidence; PMID 16892065
- yehRp; weak evidence; PMID 16892065
- ydeOp; weak evidence; PMID 16892065
- rpmEp2 (first gene rpmE, 50S ribosomal subunit protein L31); weak evidence; PMID 16892065, 19838305, 32209634
- yiaAp; weak evidence; PMID 16892065
- yccEp; weak evidence; PMID 16892065
- yrdAp; weak evidence; PMID 16892065
- yjhIp (first gene yjhI, KpLE2 phage-like element; putative DNA-binding transcriptional regulator YjhI); weak evidence; PMID 16892065, 31482281
- yfjVp; weak evidence; PMID 16892065
- yrfGp; weak evidence; PMID 16892065
- yibAp; weak evidence; PMID 16892065
- casDp; weak evidence; PMID 16892065
- osmFp2; weak evidence; PMID 16892065
- hspQp; weak evidence; PMID 16892065
- mutLp2 (first gene mutL, DNA mismatch repair protein MutL); -35 box TGGCGA; -10 box CCCTAT; strong evidence; PMID 14529615, 8824618
- miaAp2 (first gene miaA, tRNA dimethylallyltransferase); -35 box TTGATT; -10 box CAGCAT; strong evidence; PMID 14529615, 8824618
- hfqp1; strong evidence; PMID 8824618
- metAp1 (first gene metA, homoserine O-succinyltransferase); -35 box TGGCAA; -10 box CTTCAG; strong evidence; PMID 14529615, 6094503, 7868613
- sdaAp (first gene sdaA, L-serine deaminase I); -35 box ACTACT; -10 box TCGCAA; strong evidence; PMID 14529615, 16818608, 16892065
- dnaKp1 (first gene dnaK, chaperone protein DnaK); -35 box TTGATG; -10 box CCCCAT; strong evidence; PMID 14529615, 16818608, 16892065, 19114495, 2900239, 3887408
- dnaKp2 (first gene dnaK, chaperone protein DnaK); -35 box TTGAAA; -10 box CCCTAT; strong evidence; PMID 14529615, 16818608, 16892065, 19114495, 2900239, 3887408
- htpGp1 (first gene htpG, chaperone protein HtpG); -35 box TTGAAA; -10 box CCCCAT; strong evidence; PMID 14529615, 16818608, 16892065, 2900239, 3299380, 3887408
- htpGp2 (first gene htpG, chaperone protein HtpG); -35 box CTTGTC; -10 box CCACAT; strong evidence; PMID 14529615, 16818608, 16892065, 2900239, 3887408
- gapAp2 (first gene gapA, glyceraldehyde-3-phosphate dehydrogenase A); -35 box TTTAAA; -10 box CCCCAT; strong evidence; PMID 14529615, 16818608, 16892065, 19838295, 8300536, 9851989
- htpXp (first gene htpX, protease HtpX); -35 box TTGAAA; -10 box ACCCAT; strong evidence; PMID 14529615, 16818608, 16892065, 1826904
- grpEp (first gene grpE, nucleotide exchange factor GrpE); -35 box TTGAAA; -10 box CCCCAT; weak evidence; PMID 14529615, 16818608, 16892065, 3045760
- rpoDp3 (first gene rpoD, RNA polymerase sigma factor RpoD); -35 box TCGATG; -10 box TAGCAG; strong evidence; PMID 14529615, 16892065, 6380764
- rlmEp2 (first gene rlmE, 23S rRNA 2'-O-ribose U2552 methyltransferase); -35 box TTGAAA; -10 box CGCCAT; strong evidence; PMID 14529615, 16818608, 16892065, 7724592
- hslVp (first gene hslV, peptidase component of the HslVU protease); -35 box TTGAAA; -10 box CCCCAT; strong evidence; PMID 14529615, 16818608, 16892065, 19114495, 8244018
- trmAp (first gene trmA, tRNA m5U54 methyltransferase); -35 box TGGACA; -10 box CCCTAC; strong evidence; PMID 14529615, 1999392
- ibpAp (first gene ibpA, small heat shock protein IbpA); -35 box TTGAAA; -10 box ACCCAT; strong evidence; PMID 11374870, 1356969, 14529615, 16818608, 16892065, 20864473, 8244018
- rfaDp3 (first gene rfaD, ADP-L-glycero-D-mannoheptose 6-epimerase); -35 box ATGAAG; -10 box ACCCAA; strong evidence; PMID 14529615, 1861974
- ackAp (first gene ackA, acetate kinase); -35 box TGGCTC; -10 box AGCCAC; weak evidence; PMID 14529615, 18158297, 7934904
- topAp1 (first gene topA, DNA topoisomerase I); -35 box TTGATA; -10 box GTCCAT; strong evidence; PMID 10483733, 14529615, 16818608, 16892065, 2174862, 2845101, 9126832, 8602163, 17233826
- yjaZp (first gene yjaZ, protein YjaZ); -35 box ACTAAT; -10 box CGGCAA; strong evidence; PMID 14529615, 2160943
- htgAp1 (first gene mbiA, uncharacterized protein MbiA); strong evidence; PMID 8400364, 8478327
- dnaKp3 (first gene dnaK, chaperone protein DnaK); -35 box CCTATT; -10 box CCACAT; strong evidence; PMID 14529615, 16892065, 19114495, 2900239, 3887408
- ppiDp1 (first gene ppiD, periplasmic folding chaperone); -35 box TTGTGG; -10 box CCCCGT; strong evidence; PMID 14529615, 9670013
- ptsHp5 (first gene ptsH, phosphocarrier protein HPr); strong evidence; PMID 2457575, 7852310, 18402772, 9856350

Genes transcribed (177):
ackA, adiC, alaA, alaT, alaU, alaV, bidA, bssS, can, cas1, cas2, casD, casE, clpB, clpP, clpX, cnoX, cra, creA, creB, creC, crr, dnaJ, dnaK, dsbC
fkpB, ftsH, fxsA, gapA, glnS, gltT, gltU, gltV, gltW, groL, groS, grpE, hemW, hflC, hflK, hflX, hfq, holC, hslO, hslR, hslU, hslV, hspQ, htpG, htpX
ibpA, ibpB, ileS, ileT, ileU, ileV, ispH, lapA, lapB, ldhA, lipB, lnt, lon, lspA, mbiA, metA, mhpT, miaA, mlc, mngA, mngB, mpaA, mutL, mutM, nanX
nanY, narP, nfuA, nusB, osmF, pgpA, pgpC, phoP, phoQ, pncC, pphA, ppiD, prlC, ptsH, ptsI, pyrF, raiA, raiZ, rapA, rdgB, recJ, rfaD, ribE, rlmE, rnlA
rpmE, rpoD, rrfA, rrfB, rrfC, rrfD, rrfE, rrfF, rrfG, rrfH, rrlA, rrlB, rrlC, rrlD, rrlE, rrlG, rrlH, rrsA, rrsB, rrsC, rrsD, rrsE, rrsG, rrsH, rsmJ
sdaA, sdsR, slt, tadA, thiL, thrV, topA, tpke11, trmA, tyrR, valS, waaC, waaF, waaL, xerD, yafD, yafE, yafU, ybeD, ybeX, ybeY, ybeZ, ybfE, yccE, yceI
yceJ, yciH, ycjF, ycjX, ycjY, ydeO, ydhQ, yeaD, yehR, yehW, yehX, yehY, yfbR, yfjV, yhdN, yiaA, yibA, yjaZ, yjhG, yjhH, yjhI, yjiT, ymjC, ymjD, yrdA
yrfG, zntR
